# RBAK (RB associated KRAB zinc finger)

Organism: Homo sapiens
Source: CollecTRI2
Regulator class: DNA-binding transcription factor
Content: signed links from curated resources and from text mining of abstracts (ExTRI2); counts in brackets are statements of an increase or a decrease

Targets with no sign in the literature, given a positive sign by the database's default rules (3):
- FOXA1 (forkhead box A1): ExTRI2; PMID 31555381
- AR (androgen receptor): ExTRI2; PMID 31555381
- TP53 (tumor protein p53): ExTRI2; PMID 31555381
